Pathway: poly(ribitol phosphate) teichoic acid biosynthesis
Organism: Streptococcus pneumoniae (strain ATCC BAA-255 / R6)

Class: Cell wall biogenesis

Member: Ribitol-5-phosphate cytidylyltransferase, gene tarI (spr1149), UniProt Q8DPI2, EC 2.7.7.40
  D-ribitol 5-phosphate + CTP + H(+) = CDP-L-ribitol + diphosphate [RHEA:12456] PMID:19074383
  Evidence for the pathway: experimental (PMID:19074383)
Member: Ribulose-5-phosphate reductase, gene tarJ (spr1148), UniProt Q8DPI3, EC 1.1.1.405
  D-ribitol 5-phosphate + NADP(+) = D-ribulose 5-phosphate + NADPH + H(+) [RHEA:19921] PMID:19074383
  Cofactors: Zn(2+)
  Evidence for the pathway: experimental (PMID:19074383)
